Relations between molecules in a Homo sapiens pathway from KEGG.
The pairs below are inferred automatically from reactions and complexes. Any citations are for those, not for the pair itself.

B3GALT4 catalyses a step that precedes the step catalysed by B4GALNT1, GLB1, HEXA, ST3GAL1.
B4GALNT1 catalyses a step that precedes the step catalysed by B3GALT4 [PMID 1601877, 1606358, 7961890, 9312075, 21519903]; GLB1, HEXA, ST3GAL5, ST8SIA5; ST8SIA1 [PMID 1601877, 7937974].
GLB1 catalyses a step that precedes the step catalysed by B3GALT4, B4GALNT1, ST3GAL1, ST3GAL5; HEXA [PMID 39554, 1755850, 1794986, 1953646, 2111707, 3143362 and 10 more].
HEXA catalyses a step that precedes the step catalysed by B3GALT4, B4GALNT1, ST3GAL5, ST8SIA1; GLB1 [PMID 39554, 1755850, 1794986, 1953646, 2111707, 3143362 and 10 more].
ST3GAL1 catalyses a step that precedes the step catalysed by B3GALT4, GLB1, ST3GAL5, ST6GALNAC3, ST6GALNAC5, ST6GALNAC6, ST8SIA1, ST8SIA5; ST6GALNAC4 [PMID 11062056].
ST3GAL5 catalyses a step that precedes the step catalysed by B4GALNT1 [PMID 1601877, 9822625]; GLB1, HEXA, ST3GAL1, ST6GALNAC3, ST6GALNAC4, ST6GALNAC5, ST6GALNAC6, ST8SIA5; ST8SIA1 [PMID 7937974, 8058740, 8195250, 9199191, 9822625].
ST6GALNAC3 catalyses a step that precedes the step catalysed by ST3GAL1, ST3GAL5, ST6GALNAC5, ST6GALNAC6, ST8SIA1; ST6GALNAC4 [PMID 11062056]; ST8SIA5 [PMID 9199191].
ST6GALNAC4 catalyses a step that precedes the step catalysed by ST3GAL1, ST3GAL5, ST6GALNAC3, ST6GALNAC5, ST6GALNAC6, ST8SIA1, ST8SIA5.
ST6GALNAC5 catalyses a step that precedes the step catalysed by ST3GAL1, ST3GAL5, ST6GALNAC3, ST6GALNAC6, ST8SIA1; ST6GALNAC4 [PMID 11062056]; ST8SIA5 [PMID 9199191].
ST6GALNAC6 catalyses a step that precedes the step catalysed by ST3GAL1, ST3GAL5, ST6GALNAC3, ST6GALNAC5, ST8SIA1; ST6GALNAC4 [PMID 11062056]; ST8SIA5 [PMID 9199191].
ST8SIA1 catalyses a step that precedes the step catalysed by B4GALNT1 [PMID 1601877, 1606358, 7937974, 8058740, 8195250, 8631981]; HEXA, ST3GAL1, ST3GAL5, ST6GALNAC3, ST6GALNAC4, ST6GALNAC5, ST6GALNAC6; ST8SIA5 [PMID 9199191].
ST8SIA5 catalyses a step that precedes the step catalysed by B4GALNT1, ST3GAL1, ST3GAL5, ST6GALNAC3, ST6GALNAC4, ST6GALNAC5, ST6GALNAC6, ST8SIA1.
GM1b is consumed under control of ST3GAL1, ST8SIA1, ST8SIA5.
Each of GA2, UDP, beta-D-GalNAc-(1->4)-[alpha-Neu5Ac-(2->8)-alpha-Neu5Ac-(2->3)]-beta-D-Gal-(1->4)-beta-D-Glc-(1<->1')-Cer, beta-GalNAc-(1->4)-[alpha-Neu5Ac-(2->8)-alpha-Neu5Ac-(2->8)-alpha-Neu5Ac-(2->3)]-beta-Gal-(1->4)-beta-Glc-(1->1')-Cer is consumed under control of B3GALT4, B4GALNT1.
GQ1c is consumed under control of ST3GAL1, ST8SIA5; ST8SIA1 [PMID 1606358].
UDP-N-acetylgalactosamine is consumed under control of B4GALNT1.
Each of CMP, cytidine 5'-monophosphate is consumed under control of ST3GAL1, ST3GAL5, ST6GALNAC3, ST6GALNAC4, ST6GALNAC5, ST6GALNAC6, ST8SIA1, ST8SIA5.
Each of UDP-D-galactose, UDP-alpha-D-galactose is consumed under control of B3GALT4.
N-Acetyl-D-galactosamine is consumed under control of B4GALNT1, HEXA.
D-Galactose is consumed under control of B3GALT4, GLB1.
alpha-N-acetylneuraminyl-(2->3)-beta-D-galactosyl-(1->4)-beta-D-glucosyl-(1<->1')-ceramide is consumed under control of B4GALNT1 [PMID 1601877]; HEXA, ST3GAL5; ST8SIA1 [PMID 7937974, 8058740, 8195250].
Each of 1-amino-1-deoxy-scyllo-inositol, alpha-Neu5Ac-(2->8)-alpha-Neu5Ac-(2->3)-beta-Gal-D-(1->3)-beta-D-GalNAc-(1->4)-[alpha-Neu5Ac-(2->8)-alpha-Neu5Ac-(2->3)]-beta-D-Gal-(1->4)-beta-D-Glc-(1<->1')-Cer, alpha-Neu5Ac-(2->8)-alpha-Neu5Ac-(2->3)-beta-Gal-(1->3)-beta-GalNAc-(1->4)-[alpha-Neu5Ac-(2->3)]-beta-Gal-(1->4)-beta-Glc-(1<->1')-Cer, alpha-Neu5Ac-(2->8)-alpha-Neu5Ac-(2->3)-beta-Gal-(1->3)-beta-GalNAc-(1->4)-beta-Gal-(1->4)-beta-Glc-(1<->1')-Cer is consumed under control of ST8SIA1, ST8SIA5.
CMP-N-acetyl-beta-neuraminic acid is consumed under control of ST3GAL1, ST3GAL5, ST8SIA1, ST8SIA5.
beta-D-galactosyl-(1->4)-beta-D-glucosyl-(1<->1)-N-acylsphingosine is consumed under control of B4GALNT1 [PMID 1601877, 7890749, 7961890, 11018043, 23746551, 29802621]; ST3GAL5 [PMID 9822625, 10764824, 11030748, 16934889, 23290777, 34917767 and 1 more].
alpha-NeuNAc-(2->3)-beta-D-Gal-(1->3)-beta-D-GalNAc-(1->4)-[alpha-NeuNAc-(2->3)]-beta-D-Gal-(1->4)-beta-D-Glc-(1<->1')-Cer is consumed under control of ST3GAL1, ST8SIA5; ST8SIA1 [PMID 8706663].
alpha-N-acetylneuraminosyl-(2->3)-[beta-D-galactosyl-(1->3)-N-acetyl-beta-D-galactosaminyl-(1->4)]-beta-D-galactosyl-(1->4)-beta-D-glucosyl-(1<->1')-N-acylsphingosine is consumed under control of B3GALT4, GLB1, ST3GAL1.
Each of beta-D-Gal-(1->3)-beta-D-GalNAc-(1->4)-beta-D-Gal-(1->4)-beta-D-Glc-(1<->1')-Cer, beta-D-Gal-(1->3)-beta-D-GalNAc-(1->4)-[alpha-Neu5Ac-(2->8)-alpha-Neu5Ac-(2->3)]-beta-D-Gal-(1->4)-beta-D-Glc-(1<->1')-Cer, beta-Gal-(1->3)-beta-GalNAc-(1->4)-[alpha-Neu5Ac-(2->8)-alpha-Neu5Ac-(2->8)-alpha-Neu5Ac-(2->3)]-beta-Gal-(1->4)-beta-Glc-(1<->1')-Cer is consumed under control of B3GALT4, ST3GAL1.
alpha-Neu5Ac-(2->3)-beta-D-Gal-(1->3)-beta-D-GalNAc-(1->4)-[alpha-Neu5Ac-(2->8)-alpha-Neu5Ac-(2->3)]-beta-D-Gal-(1->4)-beta-D-Glc-(1<->1')-Cer is consumed under control of ST3GAL1, ST8SIA1; ST8SIA5 [PMID 9199191].
alpha-Neu5NAc-(2->8)-alpha-Neu5NAc-(2->3)-beta-D-Gal-(1->4)-beta-D-Glc-(1<->1')-Cer is consumed under control of B4GALNT1 [PMID 1601877, 7890749, 11018043, 23746551, 29802621]; ST8SIA1; ST8SIA5 [PMID 9199191].
N-acetylneuraminyl-(2->8)-N-acetylneuraminyl-(2->8)-N-acetylneuraminyl-(2->3)-beta-D-galactosyl-(1->4)-beta-D-glucosyl-(1<->1')-N-acylsphingosine is consumed under control of B4GALNT1, ST8SIA1, ST8SIA5.
beta-D-GalNAc-(1->4)-[alpha-Neu5Ac-(2->3)]-beta-D-Gal-(1->4)-beta-D-Glc-(1<->1')-Cer is consumed under control of B3GALT4 [PMID 21519903]; B4GALNT1, GLB1, HEXA.
GM1b is used to produce CMP, CMP-N-acetyl-beta-neuraminic acid, alpha-Neu5Ac-(2->8)-alpha-Neu5Ac-(2->3)-beta-Gal-(1->3)-beta-GalNAc-(1->4)-beta-Gal-(1->4)-beta-Glc-(1<->1')-Cer, beta-D-Gal-(1->3)-beta-D-GalNAc-(1->4)-beta-D-Gal-(1->4)-beta-D-Glc-(1<->1')-Cer, cytidine 5'-monophosphate.
GA2 is used to produce UDP, UDP-N-acetylgalactosamine, beta-D-Gal-(1->3)-beta-D-GalNAc-(1->4)-beta-D-Gal-(1->4)-beta-D-Glc-(1<->1')-Cer, beta-D-galactosyl-(1->4)-beta-D-glucosyl-(1<->1)-N-acylsphingosine.
GQ1c is used to produce 1-amino-1-deoxy-scyllo-inositol, CMP-N-acetyl-beta-neuraminic acid, beta-Gal-(1->3)-beta-GalNAc-(1->4)-[alpha-Neu5Ac-(2->8)-alpha-Neu5Ac-(2->8)-alpha-Neu5Ac-(2->3)]-beta-Gal-(1->4)-beta-Glc-(1<->1')-Cer, cytidine 5'-monophosphate.
UDP-N-acetylgalactosamine is used to produce GA2, UDP, beta-D-GalNAc-(1->4)-[alpha-Neu5Ac-(2->3)]-beta-D-Gal-(1->4)-beta-D-Glc-(1<->1')-Cer, beta-D-GalNAc-(1->4)-[alpha-Neu5Ac-(2->8)-alpha-Neu5Ac-(2->3)]-beta-D-Gal-(1->4)-beta-D-Glc-(1<->1')-Cer, beta-GalNAc-(1->4)-[alpha-Neu5Ac-(2->8)-alpha-Neu5Ac-(2->8)-alpha-Neu5Ac-(2->3)]-beta-Gal-(1->4)-beta-Glc-(1->1')-Cer.
CMP is used to produce CMP-N-acetyl-beta-neuraminic acid, GM1b, alpha-N-acetylneuraminosyl-(2->3)-[beta-D-galactosyl-(1->3)-N-acetyl-beta-D-galactosaminyl-(1->4)]-beta-D-galactosyl-(1->4)-beta-D-glucosyl-(1<->1')-N-acylsphingosine, alpha-N-acetylneuraminyl-(2->3)-beta-D-galactosyl-(1->4)-beta-D-glucosyl-(1<->1')-ceramide, alpha-Neu5Ac-(2->3)-beta-D-Gal-(1->3)-beta-D-GalNAc-(1->4)-[alpha-Neu5Ac-(2->8)-alpha-Neu5Ac-(2->3)]-beta-D-Gal-(1->4)-beta-D-Glc-(1<->1')-Cer, alpha-Neu5NAc-(2->8)-alpha-Neu5NAc-(2->3)-beta-D-Gal-(1->4)-beta-D-Glc-(1<->1')-Cer, alpha-NeuNAc-(2->3)-beta-D-Gal-(1->3)-beta-D-GalNAc-(1->4)-[alpha-NeuNAc-(2->3)]-beta-D-Gal-(1->4)-beta-D-Glc-(1<->1')-Cer, beta-D-Gal-(1->3)-beta-D-GalNAc-(1->4)-[alpha-Neu5Ac-(2->8)-alpha-Neu5Ac-(2->3)]-beta-D-Gal-(1->4)-beta-D-Glc-(1<->1')-Cer, beta-D-Gal-(1->3)-beta-D-GalNAc-(1->4)-beta-D-Gal-(1->4)-beta-D-Glc-(1<->1')-Cer, beta-D-galactosyl-(1->4)-beta-D-glucosyl-(1<->1)-N-acylsphingosine, cytidine 5'-monophosphate.
Each of UDP-D-galactose, UDP-alpha-D-galactose is used to produce UDP, alpha-N-acetylneuraminosyl-(2->3)-[beta-D-galactosyl-(1->3)-N-acetyl-beta-D-galactosaminyl-(1->4)]-beta-D-galactosyl-(1->4)-beta-D-glucosyl-(1<->1')-N-acylsphingosine, beta-D-Gal-(1->3)-beta-D-GalNAc-(1->4)-[alpha-Neu5Ac-(2->8)-alpha-Neu5Ac-(2->3)]-beta-D-Gal-(1->4)-beta-D-Glc-(1<->1')-Cer, beta-D-Gal-(1->3)-beta-D-GalNAc-(1->4)-beta-D-Gal-(1->4)-beta-D-Glc-(1<->1')-Cer, beta-Gal-(1->3)-beta-GalNAc-(1->4)-[alpha-Neu5Ac-(2->8)-alpha-Neu5Ac-(2->8)-alpha-Neu5Ac-(2->3)]-beta-Gal-(1->4)-beta-Glc-(1<->1')-Cer.
N-Acetyl-D-galactosamine is used to produce beta-D-GalNAc-(1->4)-[alpha-Neu5Ac-(2->3)]-beta-D-Gal-(1->4)-beta-D-Glc-(1<->1')-Cer.
D-Galactose is used to produce alpha-N-acetylneuraminosyl-(2->3)-[beta-D-galactosyl-(1->3)-N-acetyl-beta-D-galactosaminyl-(1->4)]-beta-D-galactosyl-(1->4)-beta-D-glucosyl-(1<->1')-N-acylsphingosine.
alpha-N-acetylneuraminyl-(2->3)-beta-D-galactosyl-(1->4)-beta-D-glucosyl-(1<->1')-ceramide is used to produce CMP, CMP-N-acetyl-beta-neuraminic acid, UDP, alpha-Neu5NAc-(2->8)-alpha-Neu5NAc-(2->3)-beta-D-Gal-(1->4)-beta-D-Glc-(1<->1')-Cer, beta-D-GalNAc-(1->4)-[alpha-Neu5Ac-(2->3)]-beta-D-Gal-(1->4)-beta-D-Glc-(1<->1')-Cer, beta-D-galactosyl-(1->4)-beta-D-glucosyl-(1<->1)-N-acylsphingosine, cytidine 5'-monophosphate.
1-amino-1-deoxy-scyllo-inositol is used to produce CMP-N-acetyl-beta-neuraminic acid, GQ1c.
CMP-N-acetyl-beta-neuraminic acid is used to produce 1-amino-1-deoxy-scyllo-inositol, CMP, GM1b, GQ1c, N-acetylneuraminyl-(2->8)-N-acetylneuraminyl-(2->8)-N-acetylneuraminyl-(2->3)-beta-D-galactosyl-(1->4)-beta-D-glucosyl-(1<->1')-N-acylsphingosine, alpha-N-acetylneuraminyl-(2->3)-beta-D-galactosyl-(1->4)-beta-D-glucosyl-(1<->1')-ceramide, alpha-Neu5Ac-(2->3)-beta-D-Gal-(1->3)-beta-D-GalNAc-(1->4)-[alpha-Neu5Ac-(2->8)-alpha-Neu5Ac-(2->3)]-beta-D-Gal-(1->4)-beta-D-Glc-(1<->1')-Cer, alpha-Neu5Ac-(2->8)-alpha-Neu5Ac-(2->3)-beta-Gal-(1->3)-beta-GalNAc-(1->4)-[alpha-Neu5Ac-(2->3)]-beta-Gal-(1->4)-beta-Glc-(1<->1')-Cer, alpha-Neu5Ac-(2->8)-alpha-Neu5Ac-(2->3)-beta-Gal-(1->3)-beta-GalNAc-(1->4)-beta-Gal-(1->4)-beta-Glc-(1<->1')-Cer, alpha-Neu5Ac-(2->8)-alpha-Neu5Ac-(2->3)-beta-Gal-D-(1->3)-beta-D-GalNAc-(1->4)-[alpha-Neu5Ac-(2->8)-alpha-Neu5Ac-(2->3)]-beta-D-Gal-(1->4)-beta-D-Glc-(1<->1')-Cer, alpha-Neu5NAc-(2->8)-alpha-Neu5NAc-(2->3)-beta-D-Gal-(1->4)-beta-D-Glc-(1<->1')-Cer, alpha-NeuNAc-(2->3)-beta-D-Gal-(1->3)-beta-D-GalNAc-(1->4)-[alpha-NeuNAc-(2->3)]-beta-D-Gal-(1->4)-beta-D-Glc-(1<->1')-Cer, cytidine 5'-monophosphate.
cytidine 5'-monophosphate is used to produce CMP, CMP-N-acetyl-beta-neuraminic acid, GM1b, GQ1c, alpha-N-acetylneuraminosyl-(2->3)-[beta-D-galactosyl-(1->3)-N-acetyl-beta-D-galactosaminyl-(1->4)]-beta-D-galactosyl-(1->4)-beta-D-glucosyl-(1<->1')-N-acylsphingosine, alpha-N-acetylneuraminyl-(2->3)-beta-D-galactosyl-(1->4)-beta-D-glucosyl-(1<->1')-ceramide, alpha-Neu5Ac-(2->3)-beta-D-Gal-(1->3)-beta-D-GalNAc-(1->4)-[alpha-Neu5Ac-(2->8)-alpha-Neu5Ac-(2->3)]-beta-D-Gal-(1->4)-beta-D-Glc-(1<->1')-Cer, alpha-Neu5NAc-(2->8)-alpha-Neu5NAc-(2->3)-beta-D-Gal-(1->4)-beta-D-Glc-(1<->1')-Cer, alpha-NeuNAc-(2->3)-beta-D-Gal-(1->3)-beta-D-GalNAc-(1->4)-[alpha-NeuNAc-(2->3)]-beta-D-Gal-(1->4)-beta-D-Glc-(1<->1')-Cer, beta-D-Gal-(1->3)-beta-D-GalNAc-(1->4)-[alpha-Neu5Ac-(2->8)-alpha-Neu5Ac-(2->3)]-beta-D-Gal-(1->4)-beta-D-Glc-(1<->1')-Cer, beta-D-Gal-(1->3)-beta-D-GalNAc-(1->4)-beta-D-Gal-(1->4)-beta-D-Glc-(1<->1')-Cer, beta-D-galactosyl-(1->4)-beta-D-glucosyl-(1<->1)-N-acylsphingosine, beta-Gal-(1->3)-beta-GalNAc-(1->4)-[alpha-Neu5Ac-(2->8)-alpha-Neu5Ac-(2->8)-alpha-Neu5Ac-(2->3)]-beta-Gal-(1->4)-beta-Glc-(1<->1')-Cer.
UDP is used to produce GA2, N-acetylneuraminyl-(2->8)-N-acetylneuraminyl-(2->8)-N-acetylneuraminyl-(2->3)-beta-D-galactosyl-(1->4)-beta-D-glucosyl-(1<->1')-N-acylsphingosine, UDP-D-galactose, UDP-N-acetylgalactosamine, UDP-alpha-D-galactose, alpha-N-acetylneuraminyl-(2->3)-beta-D-galactosyl-(1->4)-beta-D-glucosyl-(1<->1')-ceramide, alpha-Neu5NAc-(2->8)-alpha-Neu5NAc-(2->3)-beta-D-Gal-(1->4)-beta-D-Glc-(1<->1')-Cer, beta-D-GalNAc-(1->4)-[alpha-Neu5Ac-(2->3)]-beta-D-Gal-(1->4)-beta-D-Glc-(1<->1')-Cer, beta-D-GalNAc-(1->4)-[alpha-Neu5Ac-(2->8)-alpha-Neu5Ac-(2->3)]-beta-D-Gal-(1->4)-beta-D-Glc-(1<->1')-Cer, beta-D-galactosyl-(1->4)-beta-D-glucosyl-(1<->1)-N-acylsphingosine, beta-GalNAc-(1->4)-[alpha-Neu5Ac-(2->8)-alpha-Neu5Ac-(2->8)-alpha-Neu5Ac-(2->3)]-beta-Gal-(1->4)-beta-Glc-(1->1')-Cer.
beta-D-galactosyl-(1->4)-beta-D-glucosyl-(1<->1)-N-acylsphingosine is used to produce CMP, GA2, UDP, alpha-N-acetylneuraminyl-(2->3)-beta-D-galactosyl-(1->4)-beta-D-glucosyl-(1<->1')-ceramide, cytidine 5'-monophosphate.
alpha-NeuNAc-(2->3)-beta-D-Gal-(1->3)-beta-D-GalNAc-(1->4)-[alpha-NeuNAc-(2->3)]-beta-D-Gal-(1->4)-beta-D-Glc-(1<->1')-Cer is used to produce CMP, CMP-N-acetyl-beta-neuraminic acid, alpha-N-acetylneuraminosyl-(2->3)-[beta-D-galactosyl-(1->3)-N-acetyl-beta-D-galactosaminyl-(1->4)]-beta-D-galactosyl-(1->4)-beta-D-glucosyl-(1<->1')-N-acylsphingosine, alpha-Neu5Ac-(2->8)-alpha-Neu5Ac-(2->3)-beta-Gal-(1->3)-beta-GalNAc-(1->4)-[alpha-Neu5Ac-(2->3)]-beta-Gal-(1->4)-beta-Glc-(1<->1')-Cer, cytidine 5'-monophosphate.
alpha-N-acetylneuraminosyl-(2->3)-[beta-D-galactosyl-(1->3)-N-acetyl-beta-D-galactosaminyl-(1->4)]-beta-D-galactosyl-(1->4)-beta-D-glucosyl-(1<->1')-N-acylsphingosine is used to produce CMP, D-Galactose, UDP-D-galactose, UDP-alpha-D-galactose, alpha-NeuNAc-(2->3)-beta-D-Gal-(1->3)-beta-D-GalNAc-(1->4)-[alpha-NeuNAc-(2->3)]-beta-D-Gal-(1->4)-beta-D-Glc-(1<->1')-Cer, beta-D-GalNAc-(1->4)-[alpha-Neu5Ac-(2->3)]-beta-D-Gal-(1->4)-beta-D-Glc-(1<->1')-Cer, cytidine 5'-monophosphate.
alpha-Neu5Ac-(2->8)-alpha-Neu5Ac-(2->3)-beta-Gal-D-(1->3)-beta-D-GalNAc-(1->4)-[alpha-Neu5Ac-(2->8)-alpha-Neu5Ac-(2->3)]-beta-D-Gal-(1->4)-beta-D-Glc-(1<->1')-Cer is used to produce CMP-N-acetyl-beta-neuraminic acid, alpha-Neu5Ac-(2->3)-beta-D-Gal-(1->3)-beta-D-GalNAc-(1->4)-[alpha-Neu5Ac-(2->8)-alpha-Neu5Ac-(2->3)]-beta-D-Gal-(1->4)-beta-D-Glc-(1<->1')-Cer.
alpha-Neu5Ac-(2->8)-alpha-Neu5Ac-(2->3)-beta-Gal-(1->3)-beta-GalNAc-(1->4)-[alpha-Neu5Ac-(2->3)]-beta-Gal-(1->4)-beta-Glc-(1<->1')-Cer is used to produce CMP-N-acetyl-beta-neuraminic acid, alpha-NeuNAc-(2->3)-beta-D-Gal-(1->3)-beta-D-GalNAc-(1->4)-[alpha-NeuNAc-(2->3)]-beta-D-Gal-(1->4)-beta-D-Glc-(1<->1')-Cer.
beta-D-Gal-(1->3)-beta-D-GalNAc-(1->4)-beta-D-Gal-(1->4)-beta-D-Glc-(1<->1')-Cer is used to produce CMP, GA2, GM1b, UDP-D-galactose, UDP-alpha-D-galactose, cytidine 5'-monophosphate.
alpha-Neu5Ac-(2->3)-beta-D-Gal-(1->3)-beta-D-GalNAc-(1->4)-[alpha-Neu5Ac-(2->8)-alpha-Neu5Ac-(2->3)]-beta-D-Gal-(1->4)-beta-D-Glc-(1<->1')-Cer is used to produce CMP, CMP-N-acetyl-beta-neuraminic acid, beta-D-Gal-(1->3)-beta-D-GalNAc-(1->4)-[alpha-Neu5Ac-(2->8)-alpha-Neu5Ac-(2->3)]-beta-D-Gal-(1->4)-beta-D-Glc-(1<->1')-Cer, cytidine 5'-monophosphate; alpha-Neu5Ac-(2->8)-alpha-Neu5Ac-(2->3)-beta-Gal-D-(1->3)-beta-D-GalNAc-(1->4)-[alpha-Neu5Ac-(2->8)-alpha-Neu5Ac-(2->3)]-beta-D-Gal-(1->4)-beta-D-Glc-(1<->1')-Cer [PMID 9199191].
beta-D-Gal-(1->3)-beta-D-GalNAc-(1->4)-[alpha-Neu5Ac-(2->8)-alpha-Neu5Ac-(2->3)]-beta-D-Gal-(1->4)-beta-D-Glc-(1<->1')-Cer is used to produce CMP, UDP-D-galactose, UDP-alpha-D-galactose, beta-D-GalNAc-(1->4)-[alpha-Neu5Ac-(2->8)-alpha-Neu5Ac-(2->3)]-beta-D-Gal-(1->4)-beta-D-Glc-(1<->1')-Cer, cytidine 5'-monophosphate; alpha-Neu5Ac-(2->3)-beta-D-Gal-(1->3)-beta-D-GalNAc-(1->4)-[alpha-Neu5Ac-(2->8)-alpha-Neu5Ac-(2->3)]-beta-D-Gal-(1->4)-beta-D-Glc-(1<->1')-Cer [PMID 9266697].
alpha-Neu5NAc-(2->8)-alpha-Neu5NAc-(2->3)-beta-D-Gal-(1->4)-beta-D-Glc-(1<->1')-Cer is used to produce CMP, CMP-N-acetyl-beta-neuraminic acid, UDP, alpha-N-acetylneuraminyl-(2->3)-beta-D-galactosyl-(1->4)-beta-D-glucosyl-(1<->1')-ceramide, cytidine 5'-monophosphate; N-acetylneuraminyl-(2->8)-N-acetylneuraminyl-(2->8)-N-acetylneuraminyl-(2->3)-beta-D-galactosyl-(1->4)-beta-D-glucosyl-(1<->1')-N-acylsphingosine [PMID 9199191]; beta-D-GalNAc-(1->4)-[alpha-Neu5Ac-(2->8)-alpha-Neu5Ac-(2->3)]-beta-D-Gal-(1->4)-beta-D-Glc-(1<->1')-Cer [PMID 1601877, 7890749, 11018043, 23746551, 29802621].
N-acetylneuraminyl-(2->8)-N-acetylneuraminyl-(2->8)-N-acetylneuraminyl-(2->3)-beta-D-galactosyl-(1->4)-beta-D-glucosyl-(1<->1')-N-acylsphingosine is used to produce CMP-N-acetyl-beta-neuraminic acid, UDP, alpha-Neu5NAc-(2->8)-alpha-Neu5NAc-(2->3)-beta-D-Gal-(1->4)-beta-D-Glc-(1<->1')-Cer; beta-GalNAc-(1->4)-[alpha-Neu5Ac-(2->8)-alpha-Neu5Ac-(2->8)-alpha-Neu5Ac-(2->3)]-beta-Gal-(1->4)-beta-Glc-(1->1')-Cer [PMID 1601877].
beta-D-GalNAc-(1->4)-[alpha-Neu5Ac-(2->8)-alpha-Neu5Ac-(2->3)]-beta-D-Gal-(1->4)-beta-D-Glc-(1<->1')-Cer is used to produce UDP, UDP-N-acetylgalactosamine, alpha-Neu5NAc-(2->8)-alpha-Neu5NAc-(2->3)-beta-D-Gal-(1->4)-beta-D-Glc-(1<->1')-Cer, beta-D-Gal-(1->3)-beta-D-GalNAc-(1->4)-[alpha-Neu5Ac-(2->8)-alpha-Neu5Ac-(2->3)]-beta-D-Gal-(1->4)-beta-D-Glc-(1<->1')-Cer.
beta-D-GalNAc-(1->4)-[alpha-Neu5Ac-(2->3)]-beta-D-Gal-(1->4)-beta-D-Glc-(1<->1')-Cer is used to produce N-Acetyl-D-galactosamine, UDP, UDP-N-acetylgalactosamine, alpha-N-acetylneuraminosyl-(2->3)-[beta-D-galactosyl-(1->3)-N-acetyl-beta-D-galactosaminyl-(1->4)]-beta-D-galactosyl-(1->4)-beta-D-glucosyl-(1<->1')-N-acylsphingosine, alpha-N-acetylneuraminyl-(2->3)-beta-D-galactosyl-(1->4)-beta-D-glucosyl-(1<->1')-ceramide.
beta-GalNAc-(1->4)-[alpha-Neu5Ac-(2->8)-alpha-Neu5Ac-(2->8)-alpha-Neu5Ac-(2->3)]-beta-Gal-(1->4)-beta-Glc-(1->1')-Cer is used to produce N-acetylneuraminyl-(2->8)-N-acetylneuraminyl-(2->8)-N-acetylneuraminyl-(2->3)-beta-D-galactosyl-(1->4)-beta-D-glucosyl-(1<->1')-N-acylsphingosine, UDP, UDP-N-acetylgalactosamine, beta-Gal-(1->3)-beta-GalNAc-(1->4)-[alpha-Neu5Ac-(2->8)-alpha-Neu5Ac-(2->8)-alpha-Neu5Ac-(2->3)]-beta-Gal-(1->4)-beta-Glc-(1<->1')-Cer.
alpha-Neu5Ac-(2->8)-alpha-Neu5Ac-(2->3)-beta-Gal-(1->3)-beta-GalNAc-(1->4)-beta-Gal-(1->4)-beta-Glc-(1<->1')-Cer is used to produce CMP-N-acetyl-beta-neuraminic acid, GM1b.
beta-Gal-(1->3)-beta-GalNAc-(1->4)-[alpha-Neu5Ac-(2->8)-alpha-Neu5Ac-(2->8)-alpha-Neu5Ac-(2->3)]-beta-Gal-(1->4)-beta-Glc-(1<->1')-Cer is used to produce GQ1c, UDP-D-galactose, UDP-alpha-D-galactose, beta-GalNAc-(1->4)-[alpha-Neu5Ac-(2->8)-alpha-Neu5Ac-(2->8)-alpha-Neu5Ac-(2->3)]-beta-Gal-(1->4)-beta-Glc-(1->1')-Cer, cytidine 5'-monophosphate.
B3GALT4 controls production of D-Galactose, GA2, UDP, UDP-D-galactose, UDP-alpha-D-galactose, beta-D-Gal-(1->3)-beta-D-GalNAc-(1->4)-beta-D-Gal-(1->4)-beta-D-Glc-(1<->1')-Cer, beta-D-GalNAc-(1->4)-[alpha-Neu5Ac-(2->3)]-beta-D-Gal-(1->4)-beta-D-Glc-(1<->1')-Cer, beta-D-GalNAc-(1->4)-[alpha-Neu5Ac-(2->8)-alpha-Neu5Ac-(2->3)]-beta-D-Gal-(1->4)-beta-D-Glc-(1<->1')-Cer, beta-GalNAc-(1->4)-[alpha-Neu5Ac-(2->8)-alpha-Neu5Ac-(2->8)-alpha-Neu5Ac-(2->3)]-beta-Gal-(1->4)-beta-Glc-(1->1')-Cer; alpha-N-acetylneuraminosyl-(2->3)-[beta-D-galactosyl-(1->3)-N-acetyl-beta-D-galactosaminyl-(1->4)]-beta-D-galactosyl-(1->4)-beta-D-glucosyl-(1<->1')-N-acylsphingosine, beta-D-Gal-(1->3)-beta-D-GalNAc-(1->4)-[alpha-Neu5Ac-(2->8)-alpha-Neu5Ac-(2->3)]-beta-D-Gal-(1->4)-beta-D-Glc-(1<->1')-Cer [PMID 21519903]; beta-Gal-(1->3)-beta-GalNAc-(1->4)-[alpha-Neu5Ac-(2->8)-alpha-Neu5Ac-(2->8)-alpha-Neu5Ac-(2->3)]-beta-Gal-(1->4)-beta-Glc-(1<->1')-Cer [PMID 1606358].
B4GALNT1 controls production of GA2, N-Acetyl-D-galactosamine, N-acetylneuraminyl-(2->8)-N-acetylneuraminyl-(2->8)-N-acetylneuraminyl-(2->3)-beta-D-galactosyl-(1->4)-beta-D-glucosyl-(1<->1')-N-acylsphingosine, UDP, UDP-N-acetylgalactosamine, alpha-N-acetylneuraminyl-(2->3)-beta-D-galactosyl-(1->4)-beta-D-glucosyl-(1<->1')-ceramide, alpha-Neu5NAc-(2->8)-alpha-Neu5NAc-(2->3)-beta-D-Gal-(1->4)-beta-D-Glc-(1<->1')-Cer, beta-D-galactosyl-(1->4)-beta-D-glucosyl-(1<->1)-N-acylsphingosine, beta-GalNAc-(1->4)-[alpha-Neu5Ac-(2->8)-alpha-Neu5Ac-(2->8)-alpha-Neu5Ac-(2->3)]-beta-Gal-(1->4)-beta-Glc-(1->1')-Cer; beta-D-GalNAc-(1->4)-[alpha-Neu5Ac-(2->8)-alpha-Neu5Ac-(2->3)]-beta-D-Gal-(1->4)-beta-D-Glc-(1<->1')-Cer [PMID 1601877, 7890749, 11018043, 23746551, 29802621]; beta-D-GalNAc-(1->4)-[alpha-Neu5Ac-(2->3)]-beta-D-Gal-(1->4)-beta-D-Glc-(1<->1')-Cer [PMID 1601877].
GLB1 controls production of D-Galactose, alpha-N-acetylneuraminosyl-(2->3)-[beta-D-galactosyl-(1->3)-N-acetyl-beta-D-galactosaminyl-(1->4)]-beta-D-galactosyl-(1->4)-beta-D-glucosyl-(1<->1')-N-acylsphingosine, beta-D-GalNAc-(1->4)-[alpha-Neu5Ac-(2->3)]-beta-D-Gal-(1->4)-beta-D-Glc-(1<->1')-Cer.
HEXA controls production of N-Acetyl-D-galactosamine, alpha-N-acetylneuraminyl-(2->3)-beta-D-galactosyl-(1->4)-beta-D-glucosyl-(1<->1')-ceramide, beta-D-GalNAc-(1->4)-[alpha-Neu5Ac-(2->3)]-beta-D-Gal-(1->4)-beta-D-Glc-(1<->1')-Cer.
ST3GAL1 controls production of CMP, CMP-N-acetyl-beta-neuraminic acid, GM1b, GQ1c, alpha-N-acetylneuraminosyl-(2->3)-[beta-D-galactosyl-(1->3)-N-acetyl-beta-D-galactosaminyl-(1->4)]-beta-D-galactosyl-(1->4)-beta-D-glucosyl-(1<->1')-N-acylsphingosine, alpha-Neu5Ac-(2->3)-beta-D-Gal-(1->3)-beta-D-GalNAc-(1->4)-[alpha-Neu5Ac-(2->8)-alpha-Neu5Ac-(2->3)]-beta-D-Gal-(1->4)-beta-D-Glc-(1<->1')-Cer, alpha-NeuNAc-(2->3)-beta-D-Gal-(1->3)-beta-D-GalNAc-(1->4)-[alpha-NeuNAc-(2->3)]-beta-D-Gal-(1->4)-beta-D-Glc-(1<->1')-Cer, beta-D-Gal-(1->3)-beta-D-GalNAc-(1->4)-[alpha-Neu5Ac-(2->8)-alpha-Neu5Ac-(2->3)]-beta-D-Gal-(1->4)-beta-D-Glc-(1<->1')-Cer, beta-D-Gal-(1->3)-beta-D-GalNAc-(1->4)-beta-D-Gal-(1->4)-beta-D-Glc-(1<->1')-Cer, beta-Gal-(1->3)-beta-GalNAc-(1->4)-[alpha-Neu5Ac-(2->8)-alpha-Neu5Ac-(2->8)-alpha-Neu5Ac-(2->3)]-beta-Gal-(1->4)-beta-Glc-(1<->1')-Cer; cytidine 5'-monophosphate [PMID 16474139].
ST3GAL5 controls production of CMP, CMP-N-acetyl-beta-neuraminic acid, beta-D-galactosyl-(1->4)-beta-D-glucosyl-(1<->1)-N-acylsphingosine, cytidine 5'-monophosphate; alpha-N-acetylneuraminyl-(2->3)-beta-D-galactosyl-(1->4)-beta-D-glucosyl-(1<->1')-ceramide [PMID 9822625].
Each of ST6GALNAC3, ST6GALNAC4 controls production of CMP; cytidine 5'-monophosphate [PMID 16474139].
Each of ST6GALNAC5, ST6GALNAC6 controls production of CMP, cytidine 5'-monophosphate.
ST8SIA1 controls production of 1-amino-1-deoxy-scyllo-inositol, CMP, CMP-N-acetyl-beta-neuraminic acid, GM1b, GQ1c, N-acetylneuraminyl-(2->8)-N-acetylneuraminyl-(2->8)-N-acetylneuraminyl-(2->3)-beta-D-galactosyl-(1->4)-beta-D-glucosyl-(1<->1')-N-acylsphingosine, alpha-N-acetylneuraminyl-(2->3)-beta-D-galactosyl-(1->4)-beta-D-glucosyl-(1<->1')-ceramide, alpha-Neu5Ac-(2->3)-beta-D-Gal-(1->3)-beta-D-GalNAc-(1->4)-[alpha-Neu5Ac-(2->8)-alpha-Neu5Ac-(2->3)]-beta-D-Gal-(1->4)-beta-D-Glc-(1<->1')-Cer, alpha-Neu5Ac-(2->8)-alpha-Neu5Ac-(2->3)-beta-Gal-D-(1->3)-beta-D-GalNAc-(1->4)-[alpha-Neu5Ac-(2->8)-alpha-Neu5Ac-(2->3)]-beta-D-Gal-(1->4)-beta-D-Glc-(1<->1')-Cer, alpha-NeuNAc-(2->3)-beta-D-Gal-(1->3)-beta-D-GalNAc-(1->4)-[alpha-NeuNAc-(2->3)]-beta-D-Gal-(1->4)-beta-D-Glc-(1<->1')-Cer, cytidine 5'-monophosphate; alpha-Neu5Ac-(2->8)-alpha-Neu5Ac-(2->3)-beta-Gal-(1->3)-beta-GalNAc-(1->4)-[alpha-Neu5Ac-(2->3)]-beta-Gal-(1->4)-beta-Glc-(1<->1')-Cer, alpha-Neu5Ac-(2->8)-alpha-Neu5Ac-(2->3)-beta-Gal-(1->3)-beta-GalNAc-(1->4)-beta-Gal-(1->4)-beta-Glc-(1<->1')-Cer [PMID 8706663]; alpha-Neu5NAc-(2->8)-alpha-Neu5NAc-(2->3)-beta-D-Gal-(1->4)-beta-D-Glc-(1<->1')-Cer [PMID 9199191].
ST8SIA5 controls production of 1-amino-1-deoxy-scyllo-inositol, CMP, CMP-N-acetyl-beta-neuraminic acid, GM1b, GQ1c, alpha-Neu5Ac-(2->3)-beta-D-Gal-(1->3)-beta-D-GalNAc-(1->4)-[alpha-Neu5Ac-(2->8)-alpha-Neu5Ac-(2->3)]-beta-D-Gal-(1->4)-beta-D-Glc-(1<->1')-Cer, alpha-Neu5NAc-(2->8)-alpha-Neu5NAc-(2->3)-beta-D-Gal-(1->4)-beta-D-Glc-(1<->1')-Cer, alpha-NeuNAc-(2->3)-beta-D-Gal-(1->3)-beta-D-GalNAc-(1->4)-[alpha-NeuNAc-(2->3)]-beta-D-Gal-(1->4)-beta-D-Glc-(1<->1')-Cer, cytidine 5'-monophosphate; N-acetylneuraminyl-(2->8)-N-acetylneuraminyl-(2->8)-N-acetylneuraminyl-(2->3)-beta-D-galactosyl-(1->4)-beta-D-glucosyl-(1<->1')-N-acylsphingosine, alpha-Neu5Ac-(2->8)-alpha-Neu5Ac-(2->3)-beta-Gal-(1->3)-beta-GalNAc-(1->4)-[alpha-Neu5Ac-(2->3)]-beta-Gal-(1->4)-beta-Glc-(1<->1')-Cer, alpha-Neu5Ac-(2->8)-alpha-Neu5Ac-(2->3)-beta-Gal-(1->3)-beta-GalNAc-(1->4)-beta-Gal-(1->4)-beta-Glc-(1<->1')-Cer, alpha-Neu5Ac-(2->8)-alpha-Neu5Ac-(2->3)-beta-Gal-D-(1->3)-beta-D-GalNAc-(1->4)-[alpha-Neu5Ac-(2->8)-alpha-Neu5Ac-(2->3)]-beta-D-Gal-(1->4)-beta-D-Glc-(1<->1')-Cer [PMID 9199191].
GM1b reacts with CMP, CMP-N-acetyl-beta-neuraminic acid, cytidine 5'-monophosphate.
GA2 reacts with UDP, UDP-D-galactose, UDP-alpha-D-galactose.
Each of GQ1c, GM1b, alpha-N-acetylneuraminyl-(2->3)-beta-D-galactosyl-(1->4)-beta-D-glucosyl-(1<->1')-ceramide reacts with CMP-N-acetyl-beta-neuraminic acid, cytidine 5'-monophosphate.
UDP-N-acetylgalactosamine reacts with N-acetylneuraminyl-(2->8)-N-acetylneuraminyl-(2->8)-N-acetylneuraminyl-(2->3)-beta-D-galactosyl-(1->4)-beta-D-glucosyl-(1<->1')-N-acylsphingosine, alpha-N-acetylneuraminyl-(2->3)-beta-D-galactosyl-(1->4)-beta-D-glucosyl-(1<->1')-ceramide, alpha-Neu5NAc-(2->8)-alpha-Neu5NAc-(2->3)-beta-D-Gal-(1->4)-beta-D-Glc-(1<->1')-Cer, beta-D-galactosyl-(1->4)-beta-D-glucosyl-(1<->1)-N-acylsphingosine.
CMP reacts with GM1b, N-acetylneuraminyl-(2->8)-N-acetylneuraminyl-(2->8)-N-acetylneuraminyl-(2->3)-beta-D-galactosyl-(1->4)-beta-D-glucosyl-(1<->1')-N-acylsphingosine, alpha-N-acetylneuraminyl-(2->3)-beta-D-galactosyl-(1->4)-beta-D-glucosyl-(1<->1')-ceramide, alpha-Neu5Ac-(2->3)-beta-D-Gal-(1->3)-beta-D-GalNAc-(1->4)-[alpha-Neu5Ac-(2->8)-alpha-Neu5Ac-(2->3)]-beta-D-Gal-(1->4)-beta-D-Glc-(1<->1')-Cer, alpha-Neu5Ac-(2->8)-alpha-Neu5Ac-(2->3)-beta-Gal-(1->3)-beta-GalNAc-(1->4)-[alpha-Neu5Ac-(2->3)]-beta-Gal-(1->4)-beta-Glc-(1<->1')-Cer, alpha-Neu5Ac-(2->8)-alpha-Neu5Ac-(2->3)-beta-Gal-(1->3)-beta-GalNAc-(1->4)-beta-Gal-(1->4)-beta-Glc-(1<->1')-Cer, alpha-Neu5Ac-(2->8)-alpha-Neu5Ac-(2->3)-beta-Gal-D-(1->3)-beta-D-GalNAc-(1->4)-[alpha-Neu5Ac-(2->8)-alpha-Neu5Ac-(2->3)]-beta-D-Gal-(1->4)-beta-D-Glc-(1<->1')-Cer, alpha-Neu5NAc-(2->8)-alpha-Neu5NAc-(2->3)-beta-D-Gal-(1->4)-beta-D-Glc-(1<->1')-Cer, alpha-NeuNAc-(2->3)-beta-D-Gal-(1->3)-beta-D-GalNAc-(1->4)-[alpha-NeuNAc-(2->3)]-beta-D-Gal-(1->4)-beta-D-Glc-(1<->1')-Cer, cytidine 5'-monophosphate.
UDP-D-galactose reacts with GA2, UDP-alpha-D-galactose, beta-D-GalNAc-(1->4)-[alpha-Neu5Ac-(2->3)]-beta-D-Gal-(1->4)-beta-D-Glc-(1<->1')-Cer, beta-D-GalNAc-(1->4)-[alpha-Neu5Ac-(2->8)-alpha-Neu5Ac-(2->3)]-beta-D-Gal-(1->4)-beta-D-Glc-(1<->1')-Cer, beta-GalNAc-(1->4)-[alpha-Neu5Ac-(2->8)-alpha-Neu5Ac-(2->8)-alpha-Neu5Ac-(2->3)]-beta-Gal-(1->4)-beta-Glc-(1->1')-Cer.
GA2 reacts with UDP, UDP-alpha-D-galactose.
N-Acetyl-D-galactosamine reacts with alpha-N-acetylneuraminyl-(2->3)-beta-D-galactosyl-(1->4)-beta-D-glucosyl-(1<->1')-ceramide.
D-Galactose reacts with beta-D-GalNAc-(1->4)-[alpha-Neu5Ac-(2->3)]-beta-D-Gal-(1->4)-beta-D-Glc-(1<->1')-Cer.
1-amino-1-deoxy-scyllo-inositol reacts with cytidine 5'-monophosphate.
CMP-N-acetyl-beta-neuraminic acid reacts with alpha-N-acetylneuraminosyl-(2->3)-[beta-D-galactosyl-(1->3)-N-acetyl-beta-D-galactosaminyl-(1->4)]-beta-D-galactosyl-(1->4)-beta-D-glucosyl-(1<->1')-N-acylsphingosine, alpha-Neu5Ac-(2->3)-beta-D-Gal-(1->3)-beta-D-GalNAc-(1->4)-[alpha-Neu5Ac-(2->8)-alpha-Neu5Ac-(2->3)]-beta-D-Gal-(1->4)-beta-D-Glc-(1<->1')-Cer, alpha-Neu5NAc-(2->8)-alpha-Neu5NAc-(2->3)-beta-D-Gal-(1->4)-beta-D-Glc-(1<->1')-Cer, alpha-NeuNAc-(2->3)-beta-D-Gal-(1->3)-beta-D-GalNAc-(1->4)-[alpha-NeuNAc-(2->3)]-beta-D-Gal-(1->4)-beta-D-Glc-(1<->1')-Cer, beta-D-Gal-(1->3)-beta-D-GalNAc-(1->4)-[alpha-Neu5Ac-(2->8)-alpha-Neu5Ac-(2->3)]-beta-D-Gal-(1->4)-beta-D-Glc-(1<->1')-Cer, beta-D-Gal-(1->3)-beta-D-GalNAc-(1->4)-beta-D-Gal-(1->4)-beta-D-Glc-(1<->1')-Cer, beta-D-galactosyl-(1->4)-beta-D-glucosyl-(1<->1)-N-acylsphingosine, beta-Gal-(1->3)-beta-GalNAc-(1->4)-[alpha-Neu5Ac-(2->8)-alpha-Neu5Ac-(2->8)-alpha-Neu5Ac-(2->3)]-beta-Gal-(1->4)-beta-Glc-(1<->1')-Cer.
cytidine 5'-monophosphate reacts with N-acetylneuraminyl-(2->8)-N-acetylneuraminyl-(2->8)-N-acetylneuraminyl-(2->3)-beta-D-galactosyl-(1->4)-beta-D-glucosyl-(1<->1')-N-acylsphingosine, alpha-Neu5Ac-(2->3)-beta-D-Gal-(1->3)-beta-D-GalNAc-(1->4)-[alpha-Neu5Ac-(2->8)-alpha-Neu5Ac-(2->3)]-beta-D-Gal-(1->4)-beta-D-Glc-(1<->1')-Cer, alpha-Neu5Ac-(2->8)-alpha-Neu5Ac-(2->3)-beta-Gal-(1->3)-beta-GalNAc-(1->4)-[alpha-Neu5Ac-(2->3)]-beta-Gal-(1->4)-beta-Glc-(1<->1')-Cer, alpha-Neu5Ac-(2->8)-alpha-Neu5Ac-(2->3)-beta-Gal-(1->3)-beta-GalNAc-(1->4)-beta-Gal-(1->4)-beta-Glc-(1<->1')-Cer, alpha-Neu5Ac-(2->8)-alpha-Neu5Ac-(2->3)-beta-Gal-D-(1->3)-beta-D-GalNAc-(1->4)-[alpha-Neu5Ac-(2->8)-alpha-Neu5Ac-(2->3)]-beta-D-Gal-(1->4)-beta-D-Glc-(1<->1')-Cer, alpha-Neu5NAc-(2->8)-alpha-Neu5NAc-(2->3)-beta-D-Gal-(1->4)-beta-D-Glc-(1<->1')-Cer, alpha-NeuNAc-(2->3)-beta-D-Gal-(1->3)-beta-D-GalNAc-(1->4)-[alpha-NeuNAc-(2->3)]-beta-D-Gal-(1->4)-beta-D-Glc-(1<->1')-Cer.
UDP reacts with alpha-N-acetylneuraminosyl-(2->3)-[beta-D-galactosyl-(1->3)-N-acetyl-beta-D-galactosaminyl-(1->4)]-beta-D-galactosyl-(1->4)-beta-D-glucosyl-(1<->1')-N-acylsphingosine, beta-D-Gal-(1->3)-beta-D-GalNAc-(1->4)-[alpha-Neu5Ac-(2->8)-alpha-Neu5Ac-(2->3)]-beta-D-Gal-(1->4)-beta-D-Glc-(1<->1')-Cer, beta-D-Gal-(1->3)-beta-D-GalNAc-(1->4)-beta-D-Gal-(1->4)-beta-D-Glc-(1<->1')-Cer, beta-D-GalNAc-(1->4)-[alpha-Neu5Ac-(2->3)]-beta-D-Gal-(1->4)-beta-D-Glc-(1<->1')-Cer, beta-D-GalNAc-(1->4)-[alpha-Neu5Ac-(2->8)-alpha-Neu5Ac-(2->3)]-beta-D-Gal-(1->4)-beta-D-Glc-(1<->1')-Cer, beta-Gal-(1->3)-beta-GalNAc-(1->4)-[alpha-Neu5Ac-(2->8)-alpha-Neu5Ac-(2->8)-alpha-Neu5Ac-(2->3)]-beta-Gal-(1->4)-beta-Glc-(1<->1')-Cer, beta-GalNAc-(1->4)-[alpha-Neu5Ac-(2->8)-alpha-Neu5Ac-(2->8)-alpha-Neu5Ac-(2->3)]-beta-Gal-(1->4)-beta-Glc-(1->1')-Cer.
Each of beta-D-GalNAc-(1->4)-[alpha-Neu5Ac-(2->8)-alpha-Neu5Ac-(2->3)]-beta-D-Gal-(1->4)-beta-D-Glc-(1<->1')-Cer, beta-D-GalNAc-(1->4)-[alpha-Neu5Ac-(2->3)]-beta-D-Gal-(1->4)-beta-D-Glc-(1<->1')-Cer, beta-GalNAc-(1->4)-[alpha-Neu5Ac-(2->8)-alpha-Neu5Ac-(2->8)-alpha-Neu5Ac-(2->3)]-beta-Gal-(1->4)-beta-Glc-(1->1')-Cer reacts with UDP-alpha-D-galactose.

Genes (12): B3GALT4, B4GALNT1, GLB1, HEXA, ST3GAL1, ST3GAL5, ST6GALNAC3, ST6GALNAC4, ST6GALNAC5, ST6GALNAC6, ST8SIA1, ST8SIA5
Small molecules (29): 1-amino-1-deoxy-scyllo-inositol; CMP; CMP-N-acetyl-beta-neuraminic acid; D-Galactose; GA2; GM1b; GQ1c; N-Acetyl-D-galactosamine; N-acetylneuraminyl-(2->8)-N-acetylneuraminyl-(2->8)-N-acetylneuraminyl-(2->3)-beta-D-galactosyl-(1->4)-beta-D-glucosyl-(1<->1')-N-acylsphingosine; UDP; UDP-D-galactose; UDP-N-acetylgalactosamine; UDP-alpha-D-galactose; alpha-N-acetylneuraminosyl-(2->3)-[beta-D-galactosyl-(1->3)-N-acetyl-beta-D-galactosaminyl-(1->4)]-beta-D-galactosyl-(1->4)-beta-D-glucosyl-(1<->1')-N-acylsphingosine; alpha-N-acetylneuraminyl-(2->3)-beta-D-galactosyl-(1->4)-beta-D-glucosyl-(1<->1')-ceramide; alpha-Neu5Ac-(2->3)-beta-D-Gal-(1->3)-beta-D-GalNAc-(1->4)-[alpha-Neu5Ac-(2->8)-alpha-Neu5Ac-(2->3)]-beta-D-Gal-(1->4)-beta-D-Glc-(1<->1')-Cer; alpha-Neu5Ac-(2->8)-alpha-Neu5Ac-(2->3)-beta-Gal-(1->3)-beta-GalNAc-(1->4)-[alpha-Neu5Ac-(2->3)]-beta-Gal-(1->4)-beta-Glc-(1<->1')-Cer; alpha-Neu5Ac-(2->8)-alpha-Neu5Ac-(2->3)-beta-Gal-(1->3)-beta-GalNAc-(1->4)-beta-Gal-(1->4)-beta-Glc-(1<->1')-Cer; alpha-Neu5Ac-(2->8)-alpha-Neu5Ac-(2->3)-beta-Gal-D-(1->3)-beta-D-GalNAc-(1->4)-[alpha-Neu5Ac-(2->8)-alpha-Neu5Ac-(2->3)]-beta-D-Gal-(1->4)-beta-D-Glc-(1<->1')-Cer; alpha-Neu5NAc-(2->8)-alpha-Neu5NAc-(2->3)-beta-D-Gal-(1->4)-beta-D-Glc-(1<->1')-Cer; alpha-NeuNAc-(2->3)-beta-D-Gal-(1->3)-beta-D-GalNAc-(1->4)-[alpha-NeuNAc-(2->3)]-beta-D-Gal-(1->4)-beta-D-Glc-(1<->1')-Cer; beta-D-Gal-(1->3)-beta-D-GalNAc-(1->4)-[alpha-Neu5Ac-(2->8)-alpha-Neu5Ac-(2->3)]-beta-D-Gal-(1->4)-beta-D-Glc-(1<->1')-Cer; beta-D-Gal-(1->3)-beta-D-GalNAc-(1->4)-beta-D-Gal-(1->4)-beta-D-Glc-(1<->1')-Cer; beta-D-GalNAc-(1->4)-[alpha-Neu5Ac-(2->3)]-beta-D-Gal-(1->4)-beta-D-Glc-(1<->1')-Cer; beta-D-GalNAc-(1->4)-[alpha-Neu5Ac-(2->8)-alpha-Neu5Ac-(2->3)]-beta-D-Gal-(1->4)-beta-D-Glc-(1<->1')-Cer; beta-D-galactosyl-(1->4)-beta-D-glucosyl-(1<->1)-N-acylsphingosine; beta-Gal-(1->3)-beta-GalNAc-(1->4)-[alpha-Neu5Ac-(2->8)-alpha-Neu5Ac-(2->8)-alpha-Neu5Ac-(2->3)]-beta-Gal-(1->4)-beta-Glc-(1<->1')-Cer; beta-GalNAc-(1->4)-[alpha-Neu5Ac-(2->8)-alpha-Neu5Ac-(2->8)-alpha-Neu5Ac-(2->3)]-beta-Gal-(1->4)-beta-Glc-(1->1')-Cer; cytidine 5'-monophosphate

Pathway: Glycosphingolipid biosynthesis - ganglio series
Linked maps: Sphingolipid metabolism